Slc22a12 (MGI:MGI:1195269)
Organism: Mus musculus
Type: Gene Ontology causal activity model

Annotated activities:
- Slc22a12 acts causally upstream of or within urate transport [PMID 14747372]
- Slc22a12 has urate transmembrane transporter activity [PMID 14747372]
Other statements:
- Slc22a12 (located in brush border membrane (part of renal proximal tubule)) [PMID 14747372]
- Slc22a12 (located in membrane) [PMID 14747372]